Type: protein
Organism: Homo sapiens

Curated causal relations that act on it:
- CDT1 (DNA replication factor Cdt1) up-regulates the activity of [this protein] by binding.
  Evidence (PMID 14672932; Homo sapiens, HEK-293 cell): Chromosomal DNA replication requires the recruitment of the six-subunit minichromosome maintenance (Mcm) complex to chromatin through the action of Cdc6 and Cdt1.
- CDC7 (Cell division cycle 7-related protein kinase) up-regulates [this protein] by phosphorylation at Ser139 (RRGLLYDsDEEDEER), Ser41 (RTDALTSsPGRDLPP), Ser53 (LPPFEDEsEGLLGTE), Ser108 (DVEELTAsQREAAER), Ser27 (GNDPLTSsPGRSSRR), Ser5 (sESFTMAS), Ser40 (RRTDALTsSPGRDLP), Ser13 (ESFTMASsPAQRRRG).
  Evidence (PMID 16446360; Homo sapiens): In the present study, we report the identification of cdc7/dbf4 phosphorylation sites on [this protein] and determine the functional role of cdc7/dbf4 phosphorylation of [this protein] in the initiation of dna replication in human cells.
  Evidence (PMID 19647517; Homo sapiens): Phosphorylation of [this protein] by cdc7 promotes pre-replication complex assembly during cell-cycle re-entry
  Evidence (PMID 16899510; Homo sapiens): In the present study, we report the identification of cdc7/dbf4 phosphorylation sites on [this protein] and determine the functional role of cdc7/dbf4 phosphorylation of [this protein] in the initiation of dna replication in human cells.
  Evidence (PMID 16446360; Homo sapiens): In this work, by in vitro kinase reactions and mass spectrometry analysis of the products, we have mapped phosphorylation sites in the n terminus of [this protein] by cdc7, cdk2, cdk1, and ck2
- CDK2 (Cyclin-dependent kinase 2) up-regulates [this protein] by phosphorylation at Ser13 (ESFTMASsPAQRRRG).
  Evidence (PMID 16446360; Homo sapiens): In this work, by in vitro kinase reactions and mass spectrometry analysis of the products, we have mapped phosphorylation sites in the n terminus of [this protein] by cdc7, cdk2, cdk1, and ck2
- CDK7 (Cyclin-dependent kinase 7) up-regulates the activity of [this protein] by phosphorylation at Ser27 (GNDPLTSsPGRSSRR), Ser139 (RRGLLYDsDEEDEER), Ser41 (RTDALTSsPGRDLPP).
  Evidence (PMID 16899510; Homo sapiens): Taken together, these results indicate that Cdc7/Dbf4 phosphorylation of [this protein] is essential for the initiation of DNA replication in mammalian cells.   Because [this protein] was phosphorylated in vivo at Ser27, Ser41, and Ser139, which were phosphorylated by Cdc7/Dbf4 in vitro, the results suggested that Ser27, Ser41, and Ser139 are in vivo Cdc7/Dbf4 phosphorylation sites in [this protein].
- CSNK2A1 (Casein kinase II subunit alpha) up-regulates [this protein] by phosphorylation at Ser13 (ESFTMASsPAQRRRG).
  Evidence (PMID 16446360; Homo sapiens): In this work, by in vitro kinase reactions and mass spectrometry analysis of the products, we have mapped phosphorylation sites in the n terminus of [this protein] by cdc7, cdk2, cdk1, and ck2
- ATR (Serine/threonine-protein kinase ATR) acts, with unknown effect, on [this protein] by phosphorylation at Ser108 (DVEELTAsQREAAER).
  Evidence (PMID 15210935; Homo sapiens): Atm phosphorylates mcm3 on s535 in response to ionizing radiation. Second, atr phosphorylates [this protein] on s108 in response to multiple forms of dna damage and stalling of replication forksthe functional consequences of [this protein] s108 and mcm3 s535 phosphorylation are not clear

Regulated entity: MCM2
Identifier: P49736
Protein name: DNA replication licensing factor MCM2